Signed pathway graph from Reactome. Organism: Homo sapiens.

- TPNH activates or gives rise to (+) 3alpha,7alpha,12alpha-Trihydroxy-5beta-cholestanoate; 7alpha-Hydroxycholesterol; 7alpha,12alpha-Dihydroxy-5beta-cholestan-3-one; 3alpha,7alpha-Dihydroxy-5beta-cholestan-26-al; 5beta-Cholestane-3alpha,7alpha,26-triol; 3alpha,7alpha,12alpha,26-Tetrahydroxy-5beta-cholestane; 3alpha,7alpha,12alpha-Trihydroxy-5beta-cholestan-26-al; 7alpha-Hydroxy-5beta-cholestan-3-one; 3alpha,7alpha-Dihydroxy-5beta-cholestanate; 5beta-cholestane-3alpha,7alpha-diol; H2O; 7alpha,12alpha-dihydroxycholest-4-en-3-one; TPN; 3alpha,7alpha,12alpha-Trihydroxycoprostane
- O2 activates or gives rise to (+) 3alpha,7alpha-dihydroxy-5beta-cholest-24-enoyl-CoA; 3alpha,7alpha,12alpha-Trihydroxy-5beta-cholestanoate; 7alpha-Hydroxycholesterol; 3alpha,7alpha-Dihydroxy-5beta-cholestan-26-al; 5beta-Cholestane-3alpha,7alpha,26-triol; 3alpha,7alpha,12alpha,26-Tetrahydroxy-5beta-cholestane; H2O2; 3alpha,7alpha,12alpha-Trihydroxy-5beta-cholestan-26-al; 3alpha,7alpha-Dihydroxy-5beta-cholestanate; H2O; TPN; 7alpha,12alpha-dihydroxycholest-4-en-3-one
- 3alpha,7alpha-dihydroxy-5beta-cholest-24-enoyl-CoA activates or gives rise to (+) 3alpha,7alpha,24-trihydroxy-5beta-cholestanoyl-CoA
- ATP activates or gives rise to (+) phosphate; ADP; bile salts; 3alpha,7alpha-Dihydroxy-5beta-cholestanoyl-CoA; AMP; H2O; (25R)-3alpha,7alpha,12alpha-trihydroxy-5beta-cholestanoyl-CoA; PPi
- DPN activates or gives rise to (+) 7alpha-hydroxycholest-4-en-3-one; 3alpha,7alpha,12alpha-trihydroxy-24-oxo-5beta-cholestanoyl-CoA; H+; 3alpha,7alpha-dihydroxy-24-oxo-5beta-cholestanoyl-CoA; NADH
- 3alpha,7alpha,12alpha-trihydroxy-24-oxo-5beta-cholestanoyl-CoA activates or gives rise to (+) choloyl-CoA; Propionyl-CoA
- CYP27A1 activates or gives rise to (+) 3alpha,7alpha-Dihydroxy-5beta-cholestan-26-al; 5beta-Cholestane-3alpha,7alpha,26-triol; 3alpha,7alpha,12alpha-Trihydroxy-5beta-cholestan-26-al; H2O
- Cholesterol activates or gives rise to (+) 7alpha-Hydroxycholesterol; TPN; H2O
- Glycine activates or gives rise to (+) taurocholate; taurochenodeoxycholate; CoA
- AKR1C4 activates or gives rise to (+) TPN; 3alpha,7alpha,12alpha-Trihydroxycoprostane
- AKR1D1 activates or gives rise to (+) 7alpha,12alpha-Dihydroxy-5beta-cholestan-3-one; TPN
- HSD17B4 dimer activates or gives rise to (+) 3alpha,7alpha,24-trihydroxy-5beta-cholestanoyl-CoA; NADH
- SLC27A2 activates or gives rise to (+) H2O; 3alpha,7alpha-Dihydroxy-5beta-cholestanoyl-CoA
- SLC27A5 activates or gives rise to (+) H2O; PPi
- UniProt:P22307-1 SCP2 activates or gives rise to (+) Chenodeoxycholoyl-CoA; Propionyl-CoA
- ABCB11 activates or gives rise to (+) bile salts
- bile salts activates or gives rise to (+) phosphate; ADP; bile salts
- ACOT8 activates or gives rise to (+) cholate
- Acyl-CoA oxidase 2 (FAD cofactor) activates or gives rise to (+) H2O2
- BAAT activates or gives rise to (+) CoA
- CYP7A1 activates or gives rise to (+) H2O
- CYP8B1 activates or gives rise to (+) 7alpha,12alpha-dihydroxycholest-4-en-3-one
- HSD3B7 activates or gives rise to (+) 7alpha-hydroxycholest-4-en-3-one
- UniProt:Q9UHK6 AMACR activates or gives rise to (+) (25S)-3alpha,7alpha,12alpha-trihydroxy-5beta-cholestanoyl-CoA
- 7alpha-hydroxycholest-4-en-3-one activates or gives rise to (+) 7alpha-Hydroxy-5beta-cholestan-3-one; H2O; TPN; 7alpha,12alpha-dihydroxycholest-4-en-3-one
- 3alpha,7alpha,24-trihydroxy-5beta-cholestanoyl-CoA activates or gives rise to (+) H+; 3alpha,7alpha-dihydroxy-24-oxo-5beta-cholestanoyl-CoA; NADH
- 3alpha,7alpha-dihydroxy-24-oxo-5beta-cholestanoyl-CoA activates or gives rise to (+) Propionyl-CoA; Chenodeoxycholoyl-CoA
- H+ activates or gives rise to (+) 3alpha,7alpha,12alpha-Trihydroxy-5beta-cholestanoate; 7alpha-Hydroxycholesterol; 7alpha,12alpha-Dihydroxy-5beta-cholestan-3-one; 3alpha,7alpha-Dihydroxy-5beta-cholestan-26-al; 5beta-Cholestane-3alpha,7alpha,26-triol; 3alpha,7alpha,12alpha,26-Tetrahydroxy-5beta-cholestane; 3alpha,7alpha,12alpha-Trihydroxy-5beta-cholestan-26-al; 7alpha-Hydroxy-5beta-cholestan-3-one; 3alpha,7alpha-Dihydroxy-5beta-cholestanate; 5beta-cholestane-3alpha,7alpha-diol; H2O; 7alpha,12alpha-dihydroxycholest-4-en-3-one; TPN; 3alpha,7alpha,12alpha-Trihydroxycoprostane
- 7alpha,12alpha-dihydroxycholest-4-en-3-one activates or gives rise to (+) TPN; 7alpha,12alpha-Dihydroxy-5beta-cholestan-3-one
- 7alpha,12alpha-Dihydroxy-5beta-cholestan-3-one activates or gives rise to (+) TPN; 3alpha,7alpha,12alpha-Trihydroxycoprostane
- 3alpha,7alpha,12alpha-Trihydroxycoprostane activates or gives rise to (+) TPN; 3alpha,7alpha,12alpha,26-Tetrahydroxy-5beta-cholestane; H2O; 3alpha,7alpha,12alpha-Trihydroxycoprostane
- 3alpha,7alpha,12alpha,26-Tetrahydroxy-5beta-cholestane activates or gives rise to (+) TPN; H2O; 3alpha,7alpha,12alpha-Trihydroxy-5beta-cholestan-26-al
- 3alpha,7alpha,12alpha-Trihydroxy-5beta-cholestan-26-al activates or gives rise to (+) 3alpha,7alpha,12alpha-Trihydroxy-5beta-cholestanoate; TPN; H2O
- 3alpha,7alpha,12alpha-Trihydroxy-5beta-cholestanoate activates or gives rise to (+) 3alpha,7alpha,12alpha-Trihydroxy-5beta-cholestanoate; AMP; H2O; (25R)-3alpha,7alpha,12alpha-trihydroxy-5beta-cholestanoyl-CoA; PPi
- 7alpha-Hydroxy-5beta-cholestan-3-one activates or gives rise to (+) 5beta-cholestane-3alpha,7alpha-diol; TPN
- 5beta-cholestane-3alpha,7alpha-diol activates or gives rise to (+) TPN; H2O; 5beta-Cholestane-3alpha,7alpha,26-triol; 5beta-cholestane-3alpha,7alpha-diol
- 5beta-Cholestane-3alpha,7alpha,26-triol activates or gives rise to (+) H2O; TPN; 3alpha,7alpha-Dihydroxy-5beta-cholestan-26-al
- 3alpha,7alpha-Dihydroxy-5beta-cholestan-26-al activates or gives rise to (+) TPN; 3alpha,7alpha-Dihydroxy-5beta-cholestanate; H2O
- 3alpha,7alpha-Dihydroxy-5beta-cholestanate activates or gives rise to (+) H2O; AMP; PPi; 3alpha,7alpha-Dihydroxy-5beta-cholestanoyl-CoA; 3alpha,7alpha-Dihydroxy-5beta-cholestanate
- 7alpha-Hydroxycholesterol activates or gives rise to (+) H+; NADH; 7alpha-hydroxycholest-4-en-3-one
- H2O activates or gives rise to (+) CoA; cholate; 3alpha,7alpha,24-trihydroxy-5beta-cholestanoyl-CoA
- choloyl-CoA activates or gives rise to (+) cholate; taurocholate; CoA
- cholate activates or gives rise to (+) cholate
- CoA activates or gives rise to (+) Chenodeoxycholoyl-CoA; choloyl-CoA; Propionyl-CoA; 3alpha,7alpha-Dihydroxy-5beta-cholestanoyl-CoA; AMP; H2O; (25R)-3alpha,7alpha,12alpha-trihydroxy-5beta-cholestanoyl-CoA; PPi
- (25R)-3alpha,7alpha,12alpha-trihydroxy-5beta-cholestanoyl-CoA activates or gives rise to (+) (25S)-3alpha,7alpha,12alpha-trihydroxy-5beta-cholestanoyl-CoA; (25R)-3alpha,7alpha,12alpha-trihydroxy-5beta-cholestanoyl-CoA
- (25S)-3alpha,7alpha,12alpha-trihydroxy-5beta-cholestanoyl-CoA activates or gives rise to (+) H2O2
- 3alpha,7alpha-Dihydroxy-5beta-cholestanoyl-CoA activates or gives rise to (+) 3alpha,7alpha-Dihydroxy-5beta-cholestanoyl-CoA
- Chenodeoxycholoyl-CoA activates or gives rise to (+) taurochenodeoxycholate; CoA

Genes (14): ABCB11, ACOT8, AKR1C4, AKR1D1, AMACR, BAAT, CYP27A1, CYP7A1, CYP8B1, HSD17B4, HSD3B7, SCP2, SLC27A2, SLC27A5

Pathway: Synthesis of bile acids and bile salts via 7alpha-hydroxycholesterol